Data on one enzyme class from the literature (BRENDA)
Reaction: 6-amino-6-deoxyfutalosine + H2O = futalosine + NH3

Natural substrates and products:
- 6-amino-6-deoxyfutalosine + H2O -> futalosine + NH3; Acidothermus cellulolyticus, Deinococcus radiodurans, Streptomyces avermitilis, Nitratiruptor sp. SB155-2, Acidothermus cellulolyticus 11B, Streptomyces avermitilis MA-4680, Deinococcus radiodurans R1 / ATCC 13939 / DSM 20539, Streptomyces coelicolor, Streptomyces coelicolor A3(2) [Goble 2013, Dairi 2012]
- 6-amino-6-deoxyfutalosine + H2O -> futalosine + NH3 (the enzyme is part of the futalosine pathway for menaquinone biosynthesis); Acidothermus cellulolyticus [Arakawa 2011]

Substrates and products:
- 1-(6-amino-9H-purin-9-yl)-1-deoxy-N-ethyl-beta-D-ribofuranuronamide + H2O -> ?; Acidothermus cellulolyticus, Deinococcus radiodurans, Streptomyces avermitilis, Nitratiruptor sp. SB155-2, Acidothermus cellulolyticus 11B, Streptomyces avermitilis MA-4680, Deinococcus radiodurans R1 / ATCC 13939 / DSM 20539 [Goble 2013]
- 2'-deoxyadenosine + H2O -> ?; Acidothermus cellulolyticus, Deinococcus radiodurans, Streptomyces avermitilis, Nitratiruptor sp. SB155-2 [Goble 2013]
- 3'-deoxyadenosine + H2O -> ?; Acidothermus cellulolyticus, Deinococcus radiodurans, Streptomyces avermitilis, Nitratiruptor sp. SB155-2 [Goble 2013]
- 5'-deoxyadenosine + H2O -> ?; Acidothermus cellulolyticus, Deinococcus radiodurans, Streptomyces avermitilis, Nitratiruptor sp. SB155-2 [Goble 2013]
- 5'-methylthioadenosine + H2O -> ?; Acidothermus cellulolyticus, Deinococcus radiodurans, Streptomyces avermitilis, Nitratiruptor sp. SB155-2, Acidothermus cellulolyticus 11B, Streptomyces avermitilis MA-4680, Deinococcus radiodurans R1 / ATCC 13939 / DSM 20539 [Goble 2013]
- 6-amino-6-deoxyfutalosine + H2O -> futalosine + NH3 (6-amino-6-deoxyfutalosine i.e. 3-[3-[(2R,3S,4R,5R)-5-(6-amino-9H-purin-9-yl)-3,4-dihydroxytetrahydrofuran-2-yl]propanoyl]benzoate; product: futalosine i.e. 3-[3-[(3S,4R)-3,4-dihydroxy-5-(6-oxo-1,6-dihydro-9H-purin-9-yl)tetrahydrofuran-2-yl]propanoyl]benzoate); Acidothermus cellulolyticus [Arakawa 2011]
- adenosine + H2O -> ?; Acidothermus cellulolyticus, Deinococcus radiodurans, Streptomyces avermitilis, Nitratiruptor sp. SB155-2 [Goble 2013]
- AMP + H2O -> ?; Acidothermus cellulolyticus, Deinococcus radiodurans, Streptomyces avermitilis, Nitratiruptor sp. SB155-2, Acidothermus cellulolyticus 11B, Streptomyces avermitilis MA-4680, Deinococcus radiodurans R1 / ATCC 13939 / DSM 20539 [Goble 2013]
- S-adenosyl-L-homocysteine + H2O -> ?; Acidothermus cellulolyticus, Deinococcus radiodurans, Streptomyces avermitilis, Nitratiruptor sp. SB155-2, Acidothermus cellulolyticus 11B, Streptomyces avermitilis MA-4680, Deinococcus radiodurans R1 / ATCC 13939 / DSM 20539 [Goble 2013]

Metals and ions:
- Zn2+ (contains Zn2+); Deinococcus radiodurans [Goble 2013]

KM:
- 0.0009 mM for 6-amino-6-deoxyfutalosine (wild type enzyme, at pH 7.5 and at 30°C); Nitratiruptor sp. SB155-2 [Goble 2013]
- 0.0018 mM for 6-amino-6-deoxyfutalosine (wild type enzyme, at pH 7.5 and at 30°C); Deinococcus radiodurans [Goble 2013]
- 0.0034 mM for 6-amino-6-deoxyfutalosine (mutant enzyme R87A, at pH 7.5 and at 30°C); Streptomyces avermitilis [Goble 2013]
- 0.0048 mM for 6-amino-6-deoxyfutalosine (wild type enzyme, at pH 7.5 and at 30°C); Streptomyces avermitilis [Goble 2013]
- 0.006 mM for 6-amino-6-deoxyfutalosine (wild type enzyme, at pH 7.5 and at 30°C); Acidothermus cellulolyticus [Goble 2013]
- 0.008 mM for 6-amino-6-deoxyfutalosine (mutant enzyme R87M, at pH 7.5 and at 30°C); Streptomyces avermitilis [Goble 2013]
- 0.0083 mM for adenosine (mutant enzyme R87A, at pH 7.5 and at 30°C); Streptomyces avermitilis [Goble 2013]
- 0.01 mM for adenosine (mutant enzyme R87M, at pH 7.5 and at 30°C); Streptomyces avermitilis [Goble 2013]
- 0.037 mM for 2'-deoxyadenosine (wild type enzyme, at pH 7.5 and at 30°C); Deinococcus radiodurans [Goble 2013]
- 0.042 mM for 5'-deoxyadenosine (wild type enzyme, at pH 7.5 and at 30°C); Nitratiruptor sp. SB155-2 [Goble 2013]
- 0.061 mM for 1-(6-amino-9H-purin-9-yl)-1-deoxy-N-ethyl-beta-D-ribofuranuronamide (wild type enzyme, at pH 7.5 and at 30°C); Acidothermus cellulolyticus [Goble 2013]
- 0.094 mM for 5'-methylthioadenosine (wild type enzyme, at pH 7.5 and at 30°C); Streptomyces avermitilis [Goble 2013]
- 0.1-1 mM for 5'-methylthioadenosine (wild type enzyme, at pH 7.5 and at 30°C); Nitratiruptor sp. SB155-2 [Goble 2013]

kcat:
- 0.007 s-1 for 1-(6-amino-9H-purin-9-yl)-1-deoxy-N-ethyl-beta-D-ribofuranuronamide (wild type enzyme, at pH 7.5 and at 30°C); Acidothermus cellulolyticus [Goble 2013]
- 0.017 s-1 for 5'-deoxyadenosine (wild type enzyme, at pH 7.5 and at 30°C); Nitratiruptor sp. SB155-2 [Goble 2013]
- 0.094 s-1 for 6-amino-6-deoxyfutalosine (mutant enzyme R87A, at pH 7.5 and at 30°C); Streptomyces avermitilis [Goble 2013]
- 0.106 s-1 for adenosine (mutant enzyme R87A, at pH 7.5 and at 30°C); Streptomyces avermitilis [Goble 2013]
- 0.31 s-1 for 5'-methylthioadenosine (wild type enzyme, at pH 7.5 and at 30°C); Nitratiruptor sp. SB155-2 [Goble 2013]
- 0.4 s-1 for 5'-methylthioadenosine (wild type enzyme, at pH 7.5 and at 30°C); Streptomyces avermitilis [Goble 2013]
- 0.41 s-1 for adenosine (mutant enzyme R87M, at pH 7.5 and at 30°C); Streptomyces avermitilis [Goble 2013]
- 0.42 s-1 for 6-amino-6-deoxyfutalosine (mutant enzyme R87M, at pH 7.5 and at 30°C); Streptomyces avermitilis [Goble 2013]
- 0.72 s-1 for 2'-deoxyadenosine (wild type enzyme, at pH 7.5 and at 30°C); Deinococcus radiodurans [Goble 2013]
- 1.2 s-1 for 6-amino-6-deoxyfutalosine (wild type enzyme, at pH 7.5 and at 30°C); Nitratiruptor sp. SB155-2 [Goble 2013]
- 3.8 s-1 for 6-amino-6-deoxyfutalosine (wild type enzyme, at pH 7.5 and at 30°C); Streptomyces avermitilis [Goble 2013]
- 6.8 s-1 for 6-amino-6-deoxyfutalosine (wild type enzyme, at pH 7.5 and at 30°C); Acidothermus cellulolyticus [Goble 2013]
- 8.6 s-1 for 6-amino-6-deoxyfutalosine (wild type enzyme, at pH 7.5 and at 30°C); Deinococcus radiodurans [Goble 2013]

kcat/KM:
- 0.003 mM-1 s-1 for AMP (wild type enzyme, at pH 7.5 and at 30°C); Nitratiruptor sp. SB155-2 [Goble 2013]
- 0.005 mM-1 s-1 for 2'-deoxyadenosine (wild type enzyme, at pH 7.5 and at 30°C); Nitratiruptor sp. SB155-2 [Goble 2013]
- 0.006 mM-1 s-1 for 3'-deoxyadenosine (wild type enzyme, at pH 7.5 and at 30°C); Nitratiruptor sp. SB155-2 [Goble 2013]
- 0.011 mM-1 s-1 for adenosine (wild type enzyme, at pH 7.5 and at 30°C); Nitratiruptor sp. SB155-2 [Goble 2013]
- 0.02 mM-1 s-1 for adenosine (wild type enzyme, at pH 7.5 and at 30°C); Acidothermus cellulolyticus [Goble 2013]
- 0.021 mM-1 s-1 for AMP (wild type enzyme, at pH 7.5 and at 30°C); Deinococcus radiodurans [Goble 2013]
- 0.024 mM-1 s-1 for 3'-deoxyadenosine (wild type enzyme, at pH 7.5 and at 30°C); Deinococcus radiodurans [Goble 2013]
- 0.024 mM-1 s-1 for S-adenosyl-L-homocysteine (wild type enzyme, at pH 7.5 and at 30°C); Acidothermus cellulolyticus [Goble 2013]
- 0.028 mM-1 s-1 for 5'-methylthioadenosine (wild type enzyme, at pH 7.5 and at 30°C); Acidothermus cellulolyticus [Goble 2013]
- 0.032 mM-1 s-1 for AMP (wild type enzyme, at pH 7.5 and at 30°C); Streptomyces avermitilis [Goble 2013]
- 0.034 mM-1 s-1 for 1-(6-amino-9H-purin-9-yl)-1-deoxy-N-ethyl-beta-D-ribofuranuronamide (wild type enzyme, at pH 7.5 and at 30°C); Streptomyces avermitilis [Goble 2013]
- 0.044 mM-1 s-1 for 3'-deoxyadenosine (wild type enzyme, at pH 7.5 and at 30°C); Acidothermus cellulolyticus [Goble 2013]
- 0.045 mM-1 s-1 for AMP (wild type enzyme, at pH 7.5 and at 30°C); Acidothermus cellulolyticus [Goble 2013]
- 0.047 mM-1 s-1 for 5'-deoxyadenosine (wild type enzyme, at pH 7.5 and at 30°C); Acidothermus cellulolyticus [Goble 2013]
- 0.051 mM-1 s-1 for 2'-deoxyadenosine (wild type enzyme, at pH 7.5 and at 30°C); Acidothermus cellulolyticus [Goble 2013]
- 0.079 mM-1 s-1 for S-adenosyl-L-homocysteine (wild type enzyme, at pH 7.5 and at 30°C); Nitratiruptor sp. SB155-2 [Goble 2013]
- 0.11 mM-1 s-1 for 1-(6-amino-9H-purin-9-yl)-1-deoxy-N-ethyl-beta-D-ribofuranuronamide (wild type enzyme, at pH 7.5 and at 30°C); Acidothermus cellulolyticus, Nitratiruptor sp. SB155-2 [Goble 2013]
- 0.24 mM-1 s-1 for 3'-deoxyadenosine (wild type enzyme, at pH 7.5 and at 30°C); Streptomyces avermitilis [Goble 2013]
- 0.31 mM-1 s-1 for S-adenosyl-L-homocysteine (wild type enzyme, at pH 7.5 and at 30°C); Streptomyces avermitilis [Goble 2013]
- 0.41 mM-1 s-1 for 5'-deoxyadenosine (wild type enzyme, at pH 7.5 and at 30°C); Nitratiruptor sp. SB155-2 [Goble 2013]
- 1.1 mM-1 s-1 for 2'-deoxyadenosine (wild type enzyme, at pH 7.5 and at 30°C); Streptomyces avermitilis [Goble 2013]
- 10 mM-1 s-1 for 1-(6-amino-9H-purin-9-yl)-1-deoxy-N-ethyl-beta-D-ribofuranuronamide (wild type enzyme, at pH 7.5 and at 30°C); Deinococcus radiodurans [Goble 2013]
- 1100 mM-1 s-1 for 6-amino-6-deoxyfutalosine (wild type enzyme, at pH 7.5 and at 30°C); Acidothermus cellulolyticus [Goble 2013]
- 13 mM-1 s-1 for adenosine (mutant enzyme R87A, at pH 7.5 and at 30°C); Streptomyces avermitilis [Goble 2013]
- 1300 mM-1 s-1 for 6-amino-6-deoxyfutalosine (wild type enzyme, at pH 7.5 and at 30°C); Nitratiruptor sp. SB155-2 [Goble 2013]
- 18 mM-1 s-1 for adenosine (wild type enzyme, at pH 7.5 and at 30°C); Deinococcus radiodurans [Goble 2013]
- 19 mM-1 s-1 for 2'-deoxyadenosine (wild type enzyme, at pH 7.5 and at 30°C); Deinococcus radiodurans [Goble 2013]
- 2.8 mM-1 s-1 for 5'-methylthioadenosine (wild type enzyme, at pH 7.5 and at 30°C); Nitratiruptor sp. SB155-2 [Goble 2013]
- 2.9 mM-1 s-1 for 5'-deoxyadenosine (wild type enzyme, at pH 7.5 and at 30°C); Streptomyces avermitilis [Goble 2013]
- 22 mM-1 s-1 for adenosine (wild type enzyme, at pH 7.5 and at 30°C); Streptomyces avermitilis [Goble 2013]
- 27 mM-1 s-1 for 6-amino-6-deoxyfutalosine (mutant enzyme R87A, at pH 7.5 and at 30°C); Streptomyces avermitilis [Goble 2013]
- 34 mM-1 s-1 for 5'-methylthioadenosine (wild type enzyme, at pH 7.5 and at 30°C); Deinococcus radiodurans [Goble 2013]
- 4.3 mM-1 s-1 for 5'-methylthioadenosine (wild type enzyme, at pH 7.5 and at 30°C); Streptomyces avermitilis [Goble 2013]
- 41 mM-1 s-1 for adenosine (mutant enzyme R87M, at pH 7.5 and at 30°C); Streptomyces avermitilis [Goble 2013]
- 4800 mM-1 s-1 for 6-amino-6-deoxyfutalosine (wild type enzyme, at pH 7.5 and at 30°C); Deinococcus radiodurans [Goble 2013]
- 53 mM-1 s-1 for 6-amino-6-deoxyfutalosine (mutant enzyme R87M, at pH 7.5 and at 30°C); Streptomyces avermitilis [Goble 2013]
- 7 mM-1 s-1 for S-adenosyl-L-homocysteine (wild type enzyme, at pH 7.5 and at 30°C); Deinococcus radiodurans [Goble 2013]
- 74 mM-1 s-1 for 5'-deoxyadenosine (wild type enzyme, at pH 7.5 and at 30°C); Deinococcus radiodurans [Goble 2013]
- 790 mM-1 s-1 for 6-amino-6-deoxyfutalosine (wild type enzyme, at pH 7.5 and at 30°C); Streptomyces avermitilis [Goble 2013]

Function:
- physiological function (the enzyme is part of the futalosine pathway for menaquinone biosynthesis); Acidothermus cellulolyticus [Arakawa 2011]

Variants:
- R87A (the mutant shows reduced activity towards 6-amino-6-deoxyfutalosine and adenosine compared to the wild type enzyme); Streptomyces avermitilis [Goble 2013]
- R87M (the mutant shows reduced activity towards 6-amino-6-deoxyfutalosine and increased activity towards adenosine compared to the wild type enzyme); Streptomyces avermitilis [Goble 2013]

Crystal structure:
- sitting drop vapor diffusion method, using 30% (w/v) PEG MME500, 0.1 M Bis-Tris, pH 6.5, and 50 mM calcium chloride; Deinococcus radiodurans [Goble 2013]

Cloning:
- expressed in Escherichia coli BL21(DE3) cells; Deinococcus radiodurans, Streptomyces avermitilis, Nitratiruptor sp. SB155-2 [Goble 2013]
- expressed in Escherichia coli Rosetta2 (DE3) cells; Acidothermus cellulolyticus [Goble 2013]

Purification:
- HisTrap column chromatography and Superdex 200 gel filtration; Acidothermus cellulolyticus, Deinococcus radiodurans, Streptomyces avermitilis [Goble 2013]
- Strep-Tactin column column chromatography, HisTrap column chromatography, and Superdex 200 gel filtration; Nitratiruptor sp. SB155-2 [Goble 2013]

Enzyme: EC 3.5.4.40: aminodeoxyfutalosine deaminase.
Class: Hydrolases > Acting on carbon-nitrogen bonds, other than peptide bonds > In cyclic amidines
Synonyms: Acel0264, Acel_0264, AFL deaminase, aminofutalosine deaminase, Dr0824, mqnX, Nis0429, Sav2595, SCO5662
BRENDA pathways: 1,4-dihydroxy-6-naphthoate biosynthesis
MetaCyc pathways: 1,4-dihydroxy-6-naphthoate biosynthesis I
Protein:
- Acel_0264 (A0LRH8); Acidothermus cellulolyticus, Acidothermus cellulolyticus 11B [Arakawa 2011, Goble 2013, Dairi 2012]
- add2 (Q82K09); Streptomyces avermitilis, Streptomyces avermitilis MA-4680 [Goble 2013]
- DR_0824 (Q9RW45); Deinococcus radiodurans, Deinococcus radiodurans R1 / ATCC 13939 / DSM 20539 [Goble 2013]
- NIS_0429 (A6Q234); Nitratiruptor sp. SB155-2 [Goble 2013]
- SCO5662 (O86737); Streptomyces coelicolor, Streptomyces coelicolor A3(2) [Dairi 2012]
Names used:
- Acel0264; Acidothermus cellulolyticus [Goble 2013, Dairi 2012]
- Acel_0264; Acidothermus cellulolyticus [Arakawa 2011]
- AFL deaminase; Acidothermus cellulolyticus [Arakawa 2011]
- aminofutalosine deaminase; Acidothermus cellulolyticus [Arakawa 2011]
- Dr0824; Deinococcus radiodurans [Goble 2013]
- mqnX; Acidothermus cellulolyticus [Arakawa 2011]
- Nis0429; Nitratiruptor sp. SB155-2 [Goble 2013]
- Sav2595; Streptomyces avermitilis [Goble 2013]
- SCO5662; Streptomyces coelicolor [Dairi 2012]

References:
[Arakawa 2011] Arakawa, C.; Kuratsu, M.; Furihata, K.; Hiratsuka, T.; Itoh, N.; Seto, H.; Dairi, T. Diversity of the early step of the futalosine pathway (2011), Antimicrob. Agents Chemother., 55, 913-916.
[Goble 2013] Goble, A.M.; Toro, R.; Li, X.; Ornelas, A.; Fan, H.; Eswaramoorthy, S.; Patskovsky, Y.; Hillerich, B.; Seidel, R.; Sali, A.; Shoichet, B.K.; Almo, S.C.; Swaminathan, S.; Tanner, M.E.; Raushel, F.M. Deamination of 6-aminodeoxyfutalosine in menaquinone biosynthesis by distantly related enzymes (2013), Biochemistry, 52, 6525-6536.
[Dairi 2012] Dairi, T. Menaquinone biosyntheses in microorganisms (2012), Methods Enzymol., 515, 107-122.